Schematic representation of the metabolic pathway of the riboflavin biosynthesis
Overexpression of the riboflavin biosynthetic pathway in Pichia pastoris. Hans Marx, et al. Microb Cell Fact. 2008;7:23-23. PMC2517057, F1

Schematic representation of the metabolic pathway of the riboflavin biosynthesis. Gene names are following the nomenclature of the Saccharomyces Genome Database (SGD). RIB1: GTP cyclohydrolase II, RIB7: 2,5-Diamino-6-ribosylamino-4-(3H)-pyrimidinone-5'-phosphate reductase, RIB2: 2,5-Diamino-6-ribitylamino-4-(3H)-pyrimidinone-5'-phosphate deaminase, RIB3: 3,4-dihydroxy-2-butanone-4-phosphate synthase, RIB4: 6,7-dimethyl-8-ribityllumazine synthase, RIB5: riboflavine synthetase
